Type: small molecule
Organism: Homo sapiens

Curated causal relations that act on it:
1. ECHS1 (Enoyl-CoA hydratase, mitochondrial) up-regulates the quantity of [this small molecule] by chemical modification.
  Evidence (PMID 40804397; Homo sapiens): The ECHS1 (short-chain enoyl-CoA hydratase 1) gene is critical for mitochondrial fatty acid β-oxidation and branched-chain amino acid metabolism. In particular, enzymatic assays and molecular characterization from the late 20th to early 21st century confirmed that ECHS1 catalyzes the hydration of short-chain enoyl-CoA, a key step in mitochondrial β-oxidation, essential for metabolic stability.
2. crotonoyl-CoA(4-) (small molecule) up-regulates the quantity of [this small molecule] as its precursor.
  Evidence (PMID 40804397; Homo sapiens): The ECHS1 (short-chain enoyl-CoA hydratase 1) gene is critical for mitochondrial fatty acid β-oxidation and branched-chain amino acid metabolism. In particular, enzymatic assays and molecular characterization from the late 20th to early 21st century confirmed that ECHS1 catalyzes the hydration of short-chain enoyl-CoA, a key step in mitochondrial β-oxidation, essential for metabolic stability.
3. HADH (Hydroxyacyl-coenzyme A dehydrogenase, mitochondrial) down-regulates the quantity of [this small molecule] by chemical modification.
  Evidence (PMID 16176262; Homo sapiens): 3-Hydroxyacyl-CoA dehydrogenase (HAD) functions in mitochondrial fatty acid beta-oxidation by catalyzing the oxidation of straight chain 3-hydroxyacyl-CoAs.

Regulated entity: (S)-3-hydroxybutanoyl-CoA
Identifier: CHEBI:15453